Organism: Homo sapiens
Source: CORUM
Cell line: HeLa cells
Purification: affinity technology
Reference: PMID 11891227

Subunits (1):
- MOCS1 (molybdenum cofactor synthesis 1): Molybdenum cofactor biosynthesis protein 1

Complex: MOCS1A-MOCS1B complex
The MOCS1A-MOCS1B complex catalyzes the formation of precursor Z, a 6-alkyl pterin with a cyclic phosphate, the immediate precursor of molybdopterin in molybdenum cofactor biosynthesis.
Functions: Mo-molybdopterin cofactor biosynthetic process
